Reaction: NADH + H+ + Methyl-4-nitrobenzenesulfonate <-> NAD+ + Reduced methyl-4-nitrobenzenesulfonate (SABIO-RK)

Bacillus subtilis: FMN reductase [NAD(P)H] (EC 1.5.1.39), nfrA2 (P94424). Source: Structure and function of YcnD from Bacillus subtilis, a flavin-containing oxidoreductase (PMID 16229462).
  H+ + NADH + Methyl-4-nitrobenzenesulfonate => NAD+ + Reduced methyl-4-nitrobenzenesulfonate; rate law Allosteric feedback inhibition; recombinant; pH 8, 25 °C; concentration(NADH) 0.00025 M, Ki(Methyl-4-nitrobenzenesulfonate) 0.00068 M, Km(Methyl-4-nitrobenzenesulfonate) 9.6e-05 M, Vmax 1.227e-06 mol/s, concentration(Methyl-4-nitrobenzenesulfonate) 0 to 0.001 M, concentration(unknown compound) 1.5e-07 M, kcat/Km(Methyl-4-nitrobenzenesulfonate) 8.333e-08 M s^-1